Kprp mouse PMID:30905808
Organism: Mus musculus
Type: Gene Ontology causal activity model
Gene products: Kprp

Activities:
1. activity of Kprp [mutant phenotype: PMID 30905808]
   is causally upstream of or within establishment of skin barrier [mutant phenotype: PMID 30905808]

2. activity of Kprp [mutant phenotype: PMID 30905808]
   is causally upstream of or within skin development [mutant phenotype: PMID 30905808]

3. activity of Kprp [mutant phenotype: PMID 30905808]
   is causally upstream of or within desmosome organization [mutant phenotype: PMID 30905808]

4. activity of Kprp [mutant phenotype: PMID 30905808]
   is causally upstream of or within epidermis development [mutant phenotype: PMID 30905808]

5. activity of Kprp [mutant phenotype: PMID 30905808]
   is causally upstream of or within inflammatory response [mutant phenotype: PMID 30905808]